Reaction: NAD+ + H2O + N-(3-Aminopropyl)-N'-(3-propanal)-1,4-diaminobutane <-> NADH + H+ + Carboxyethyl spermidine (SABIO-RK)

Homo sapiens: aldehyde dehydrogenase (NAD+) (EC 1.2.1.3), ALDH9A1 (P49189). Source: Human aldehyde dehydrogenase. Activity with aldehyde metabolites of monoamines, diamines, and polyamines (PMID 2071588).
  - NAD+ + H2O + N-(3-Aminopropyl)-N'-(3-propanal)-1,4-diaminobutane => NADH + Carboxyethyl spermidine + H+; tissue liver; rate law Michaelis-Menten; pH 7.4, 25 °C; Km(N-(3-Aminopropyl)-N'-(3-propanal)-1,4-diaminobutane) 1.64e-05 ± 2.2e-06 M, kcat/Km(N-(3-Aminopropyl)-N'-(3-propanal)-1,4-diaminobutane) 1.667 l g^-1 s^-1, concentration(NAD+) 0.001 M, kcat 2.833e-05 ± 5e-06 mol s^-1 g^-1